# Sturge-Weber syndrome
KEGG disease H01809
Category: Congenital malformation

Sturge-Weber syndrome (SWS) is a rare sporadic neurocutaneous syndrome the hallmark of which is a facial port-wine stain (PWS) involving the first division of the trigeminal nerve, ipsilateral leptomeningeal angiomata, and angioma of the eye (leading to glaucoma). The clinical course is highly variable but usually progressive course in early childhood characterised by seizures, stroke-like episodes, headaches, neurological and cognitive deterioration, hemiparesis, glaucoma and visual field defects. Although patients with a PWS plus leptomeningeal involvement alone are generally diagnosed as having SWS, those with a facial PWS and glaucoma alone are usually classified separately or considered as having partial SWS. Leptomeningeal and choroidal vascular anomalies have also been described in the absence of a PWS and may represent another partial variant of SWS. A somatic activating missense mutation in the GNAQ gene was recently identified in affected tissues (both skin and brain). This gene encodes the Q-class G protein alpha-subunit, activation of which increases MAPK signaling. Standard treatment includes laser therapy for the birthmark, control of glaucoma through eyedrops or surgery, and the use of anticonvulsants. Treatment with an anticonvulsant or low-dose aspirin or both before the onset of seizures is an option.

## Genes
GNAQ (G protein subunit alpha q)

## Classification
Human diseases in ICD-11 classification > 20 Developmental anomalies > Multiple developmental anomalies or syndromes > LD23  Syndromes with vascular anomalies as a major feature

## Cross-references
ICD-11: LD23
MeSH: D013341
OMIM: 185300

## References
Comi A. Current Therapeutic Options in Sturge-Weber Syndrome. Semin Pediatr Neurol 22:295-301 (2015) doi:10.1016/j.spen.2015.10.005
Sudarsanam A and Ardern-Holmes SL. Sturge-Weber syndrome: from the past to the present. Eur J Paediatr Neurol 18:257-66 (2014) doi:10.1016/j.ejpn.2013.10.003
Chernoff KA and Schaffer JV. Cutaneous and ocular manifestations of neurocutaneous syndromes. Clin Dermatol 34:183-204 (2016) doi:10.1016/j.clindermatol.2015.11.003
Shirley MD et al. Sturge-Weber syndrome and port-wine stains caused by somatic mutation in GNAQ. N Engl J Med 368:1971-9 (2013) doi:10.1056/NEJMoa1213507
